Equation: [(1->3)-alpha-D-glucosyl](n) + UDP-alpha-D-glucose = [(1->3)-alpha-D-glucosyl](n+1) + UDP + H(+)
Left side:
- [(1->3)-alpha-D-glucosyl](n): POLYMER:11150; formula H2O(C6H10O5)n, charge (0)(0)n; polymer of CHEBI:28100
- UDP-alpha-D-glucose [UDP-α-D-glucose(2−)]: CHEBI:58885; formula C15H22N2O17P2, charge -2; SMILES O=c1ccn([C@@H]2O[C@H](COP(=O)([O-])OP(=O)([O-])O[C@H]3O[C@H](CO)[C@@H](O)[C@H](O)[C@H]3O)[C@@H](O)[C@H]2O)c(=O)[nH]1
Right side:
- [(1->3)-alpha-D-glucosyl](n+1): POLYMER:11151; formula H2O(C6H10O5)n+1, charge (0)(0)n+1; polymer of CHEBI:28100
- UDP [UDP(3−)]: CHEBI:58223; formula C9H11N2O12P2, charge -3; SMILES O=c1ccn([C@@H]2O[C@H](COP(=O)([O-])OP(=O)([O-])[O-])[C@@H](O)[C@H]2O)c(=O)[nH]1
- H(+) [hydron]: CHEBI:15378; formula H, charge 1; SMILES [H+]
Status: approved, chemically balanced.

Enzymes curated in Swiss-Prot (5 proteins, 1 organisms):
- Schizosaccharomyces pombe (strain 972 / ATCC 24843) (Fission yeast): mok11 (Q09854); ags1 (Q9USK8); mok12 (Q9UUL4); mok14 (Q9Y704); mok13 (Q9Y719)

Enzyme classification: EC 2.4.1.183, alpha-1,3-glucan synthase
Gene Ontology function: GO:0047657 alpha-1,3-glucan synthase activity
Cross-references: MetaCyc ALPHA-13-GLUCAN-SYNTHASE-RXN; KEGG R03996
Comment: Published in: Andoh, M., Yamashita, Y., Shigeoka, T., Hanada, N. and Takehara, T. [Extension of the length of glucan chain by 1,3-alpha-D-glucansynthase from Streptococcus mutans serotype.] Koku Eisei Gakkai Zasshi 37 (1987) 516–517.
Rhea entry RHEA:19749.
